# hsa-miR-3119

Organism: Mus musculus
Source: miRTarBase
Content: experimentally tested microRNA to target interactions; genes are those of the organism named

Weak evidence from HITS-CLIP聽, PMID 24038734 (1):
Wars1
